Ortholog: Derlin-1
KEGG ortholog K11519
Symbol: DERL1

[Pathways]
  Protein processing in endoplasmic reticulum (map04141)
  Amyotrophic lateral sclerosis (map05014)
  Pathways of neurodegeneration - multiple diseases (map05022)

[Genes in model organisms]
  Homo sapiens (human): DERL1
  Mus musculus (house mouse): Derl1
  Drosophila melanogaster (fruit fly): Der-1
  Caenorhabditis elegans (nematode): cup-2
  Rattus norvegicus (rat): 120094610, Derl1
  Danio rerio (zebrafish): derl1

[Cross-references]
  TC: 3.A.16.1

[References]
  Ye Y et al. A membrane protein complex mediates retro-translocation from the ER lumen into the cytosol. Nature 429:841-7 (2004) doi:10.1038/nature02656
  Katiyar S et al. The retrotranslocation protein Derlin-1 binds peptide:N-glycanase to the endoplasmic reticulum. Mol Biol Cell 16:4584-94 (2005) doi:10.1091/mbc.e05-04-0345
